DNA damage and replication checkpoints
Participation of the ATR/CHK1 pathway in replicative stress targeted therapy of high-grade ovarian cancer. Patrycja Gralewska, et al. J Hematol Oncol. 2020;13:39. PMC7175546, F2

DNA damage and replication checkpoints. Anticancer drugs induce replication disorders. Replication stress is the effect of the slowing or stalling of replication fork progression. DNA synthesis inhibition or damage induces checkpoint responses controlled by the ATR–CHK1 pathway. DNA lesions delay entry to S-phase (G1 checkpoint), slow the replication of damaged DNA or prevent entry to mitosis (G2 checkpoint). Given that both PARP and checkpoint proteins prevent fork collapse, their corresponding inhibitors may increase the level of replication stress, genome instability and, in consequence, cell death

Possible Homo sapiens genes, matched automatically to the figure's text: ATRIP, ATR, TIMELESS, TIPIN
